IMP biosynthesis via salvage pathway in Exiguobacterium acetylicum (Brevibacterium acetylicum)

Class: Purine metabolism

Sub-pathway: IMP from inosine
Step 1 of 1: Guanosine-inosine kinase, gene gsk, UniProt O24767, EC 2.7.1.73
  guanosine + ATP => GMP + ADP + H(+) [RHEA:27710] PMID:11129609, PMID:9357959
  inosine + ATP => IMP + ADP + H(+) [RHEA:21140] PMID:11129609, PMID:9357959
  Cofactors: Mg(2+)
  Regulation: Kinase activity is stimulated by pyrimidine nucleotides, especially CMP and CTP, and inhibited by AMP, ADP and GMP (PubMed:9357959). Activity is stimulated by potassium or ammonium ions (PubMed:9357959).
  Evidence for the pathway: curator inference (PMID:9357959)
